Enkephalin, Leucine-2-Alanine
Homo sapiens, Comparative Toxicogenomics Database, MeSH D016308

Interactions in context:
- Enkephalin, Leucine-2-Alanine promotes the reaction [Isoproterenol results in increased activity of CFTR protein] (PMID 15151902)
- Endocannabinoids inhibits the reaction [Enkephalin, Leucine-2-Alanine binds to and results in increased activity of OPRD1 protein] (PMID 30102254)
- Enkephalin, Leucine-2-Alanine binds to and results in increased activity of OPRD1 protein (PMID 30102254)
